Koduru2022 - Lactobacillus fermentum ATCC 14931 (BioModels MODEL2210190004): Cysteine and methionine metabolism
Organism: Limosilactobacillus fermentum ATCC 14931
27 reactions and 18 genes.

1. formylmethionine deformylase (FMETDF), EC 3.5.1.31
   N-Formyl-L-methionine + H2O -> Formate + L-Methionine  (cytoplasm)
   Genes: COBRAProtein212 [HMPREF0511_RS07165] or COBRAProtein211 [HMPREF0511_RS02635]

2. methionine adenosyltransferase (METAT), EC 2.5.1.6
   ATP + H2O + L-Methionine -> S-Adenosyl-L-methionine + Phosphate + Diphosphate  (cytoplasm)
   Genes: COBRAProtein338 [HMPREF0511_RS06840]

3. homocysteine S-methyltransferase (HCYSMT), EC 2.1.1.10
   S-Adenosyl-L-methionine + L-Homocysteine -> S-Adenosyl-L-homocysteine + H+ + L-Methionine  (cytoplasm)
   Genes: COBRAProtein284 [HMPREF0511_RS01705]

4. adenosylhomocysteine nucleosidase (AHCYSNS), EC 3.2.2.9
   S-Adenosyl-L-homocysteine + H2O -> Adenine + S-Ribosyl-L-homocysteine  (cytoplasm)
   Genes: COBRAProtein76 [HMPREF0511_RS02700]

5. S-(5-deoxy-D-ribos-5-yl)-L-homocysteine homocysteine-lyase [(4S)-4,5-dihydroxypentan-2,3-dione-forming] (RHCCE), EC 4.4.1.21
   S-Ribosyl-L-homocysteine -> 4,5-dihydroxy-2,3-pentanedione + L-Homocysteine  (cytoplasm)
   Genes: COBRAProtein191 [HMPREF0511_RS00860]

6. methionine synthase (METS), EC 2.1.1.13
   5-Methyltetrahydrofolate + L-Homocysteine -> H+ + L-Methionine + 5,6,7,8-Tetrahydrofolate  (cytoplasm)

7. methionine g lyase (METGL), EC 4.4.1.11
   H2O + L-Methionine -> 2-Oxobutanoate + Methanethiol + Ammonium  (cytoplasm)
   Genes: COBRAProtein152 [HMPREF0511_RS05305]

8. 5 methyltetrahydropteroyltriglutamate homocysteine S methyltransferase (MTHPTGHMr), EC 2.1.1.14
   5mthglu3 + L-Homocysteine <-> L-Methionine + thglu3  (cytoplasm)
   Genes: COBRAProtein352 [HMPREF0511_RS00855]

9. peptide-methionine (S)-S-oxide reductase (METSOXR2), EC 1.8.4.11
   L-Methionine Sulfoxide + Reduced thioredoxin <-> H2O + L-Methionine + Oxidized thioredoxin  (cytoplasm)
   Genes: COBRAProtein553 [HMPREF0511_RS01900]

10. O3-acetyl-L-serine:thiosulfate 2-amino-2-carboxyethyltransferase (reducing, L-cysteine-forming) O3-acetyl-L-serine acetate-lyase (thiosulfate-reducing, L-cysteine-forming) (OASTSCET), EC 2.5.1.49
   O-Acetyl-L-serine + H+ + Reduced thioredoxin + Thiosulfate <-> Acetate + L-Cysteine + Sulfite + Oxidized thioredoxin  (cytoplasm)
   Genes: COBRAProtein152 [HMPREF0511_RS05305]

11. O-Acetyl-L-homoserine acetate-lyase (adding methanethiol) (METACH), EC 4.2.99.10
   O-Acetyl-L-homoserine + Hydrogen sulfide <-> Acetate + H+ + L-Homocysteine  (cytoplasm)
   Genes: COBRAProtein152 [HMPREF0511_RS05305]

12. cystathionine beta-synthase (CYSTS), EC 4.2.1.22
   L-Homocysteine + L-Serine <-> L-Cystathionine + H2O  (cytoplasm)
   Genes: COBRAProtein151 [HMPREF0511_RS05300]

13. S Adenosyl L methionine L homocysteine S methyltransferase (HCYSMT2), EC 2.1.1.10
   L-Homocysteine + S-Methyl-L-methionine -> H+ + 2 L-Methionine  (cytoplasm)
   Genes: COBRAProtein284 [HMPREF0511_RS01705]

14. aspartate transaminase (CYSTA), EC 2.6.1.3
   2-Oxoglutarate + L-Cysteine + H+ <-> L-Glutamate + Mercaptopyruvate  (cytoplasm)
   Genes: COBRAProtein111 [HMPREF0511_RS06605]

15. O-acetylhomoserine lysase (L-cysteine) (SHSL5), EC 4.2.99.9
   O-Acetyl-L-homoserine + L-Cysteine -> Acetate + L-Cystathionine + H+  (cytoplasm)
   Genes: COBRAProtein339 [HMPREF0511_RS01775] or COBRAProtein465 [HMPREF0511_RS01780]

16. cystathionine g-lyase (CYSTGL), EC 4.4.1.1
   L-Cystathionine + H2O -> 2-Oxobutanoate + L-Cysteine + Ammonium  (cytoplasm)
   Genes: COBRAProtein152 [HMPREF0511_RS05305] or COBRAProtein153 [HMPREF0511_RS05440]

17. Tryptophanase L cysteine (TRPAS1), EC 4.4.1.1
   L-Cysteine + H2O -> Hydrogen sulfide + Ammonium + Pyruvate  (cytoplasm)
   Genes: COBRAProtein152 [HMPREF0511_RS05305]

18. cysteine synthase (CYSS), EC 2.5.1.47
   O-Acetyl-L-serine + Hydrogen sulfide -> Acetate + L-Cysteine + H+  (cytoplasm)
   Genes: COBRAProtein151 [HMPREF0511_RS05300] or COBRAProtein150 [HMPREF0511_RS04115]

19. O-Succinyl-L-homoserine succinate-lyase (adding cysteine) (SHSL1), EC 4.2.99.9
   L-Cysteine + O-Succinyl-L-homoserine -> L-Cystathionine + H+ + Succinate  (cytoplasm)
   Genes: COBRAProtein339 [HMPREF0511_RS01775]

20. cystathionine b-lyase (CYSTL), EC 4.4.1.8
   L-Cystathionine + H2O -> L-Homocysteine + Ammonium + Pyruvate  (cytoplasm)
   Genes: COBRAProtein152 [HMPREF0511_RS05305] or COBRAProtein154 [HMPREF0511_RS07870]

21. L serine hydro lyase adding hydrogen sulfide L cysteine forming (SHL), EC 4.2.1.22
   Hydrogen sulfide + L-Serine <-> L-Cysteine + H2O  (cytoplasm)
   Genes: COBRAProtein151 [HMPREF0511_RS05300]

22. O4-succinyl-L-homoserine:hydrogen sulfide S-(3-amino-3-carboxypropyl)transferase O-succinyl-L-homoserine succinate-lyase (adding hydrogen sulfide) (SHSL2), EC 2.5.1.48
   Hydrogen sulfide + O-Succinyl-L-homoserine -> H+ + L-Homocysteine + Succinate  (cytoplasm)
   Genes: COBRAProtein339 [HMPREF0511_RS01775]

23. homoserine O-succinyltransferase (HSST1), EC 2.3.1.31
   Acetyl-CoA + L-Homoserine <-> O-Acetyl-L-homoserine + CoA  (cytoplasm)
   Genes: COBRAProtein296 [HMPREF0511_RS01715] or COBRAProtein297 [HMPREF0511_RS04110]

24. O-acetyl-L-homoserine acetate-lyase (L-homocysteine forming) (METB2), EC 2.5.1.48
   O-Acetyl-L-homoserine + H+ + Reduced thioredoxin + Thiosulfate -> Acetate + L-Homocysteine + Sulfite + Oxidized thioredoxin  (cytoplasm)
   Genes: COBRAProtein339 [HMPREF0511_RS01775]

25. methylthioadenosine nucleosidase (MTAN), EC 3.2.2.16
   5-Methylthioadenosine + H2O -> 5-Methylthio-D-ribose + Adenine  (cytoplasm)
   Genes: COBRAProtein76 [HMPREF0511_RS02700]

26. homoserine O-succinyltransferase (HSST), EC 2.3.1.46
   L-Homoserine + Succinyl-CoA -> CoA + O-Succinyl-L-homoserine  (cytoplasm)
   Genes: COBRAProtein296 [HMPREF0511_RS01715]

27. O-Succinyl-L-homoserine succinate-lyase (deaminating 2-oxobutanoate-forming) (SHSL4), EC 2.5.1.48
   H2O + O-Succinyl-L-homoserine -> 2-Oxobutanoate + H+ + Ammonium + Succinate  (cytoplasm)
   Genes: COBRAProtein339 [HMPREF0511_RS01775]